# putative colanic acid biosynthesis glycosyltransferase WcaI
KEGG ortholog K03208
Symbol: wcaI

[Pathways]
Exopolysaccharide biosynthesis (map00543)

[Genes in model organisms]
Escherichia coli K-12 MG1655: wcaI

[Cross-references]
COG: COG0438
CAZy: GT4

[References]
Wang C et al. Colanic acid biosynthesis in Escherichia coli is dependent on lipopolysaccharide structure and glucose availability. Microbiol Res 239:126527 (2020) PMID:32590169
